A KEGG ortholog group

Functional classification:
- KEGG Orthology (KO) > Brite Hierarchies > Protein families: metabolism > Peptidases and inhibitors
- Enzymes > 3. Hydrolases > 3.4  Acting on peptide bonds (peptidases) > 3.4.23  Aspartic endopeptidases > 3.4.23.38  this ortholog
- Peptidases and inhibitors > Aspartic peptidases > Family A1: pepsin family

This ortholog is plasmepsin I.
KEGG ortholog K06007
Symbol: PMI
EC: 3.4.23.38

References:
- Francis SE et al. Molecular characterization and inhibition of a Plasmodium falciparum aspartic hemoglobinase. EMBO J 13:306-17 (1994) PMID:8313875
